Maleylpyruvate (cpd01466) in ModelSEED biochemistry

formula C7H4O6, charge -2, mass 184.0; SMILES O=C([O-])/C=C\C(=O)CC(=O)C(=O)[O-]; InChIKey AZCFLHZUFANAOR-UPHRSURJSA-L

Synonyms: (2Z)-4,6-dioxohept-2-enedioate; 3-Maleylpyruvate; 3-maleylpyruvate; Maleylpyruvic acid; maleylpyruvic acid

KEGG C02167; MetaCyc CPD-1070; ChEBI 16727

Formed in:
- O2 + Gentisate => H+ + Maleylpyruvate (rxn01919, EC 1.13.11.4)
- H2O + 2-oxo-3-(5-oxofuran-2-ylidene)propanoate <=> H+ + Maleylpyruvate (rxn23628, EC 3.1.1.-, 3.1.1.91)
Consumed in:
- Maleylpyruvate <=> 3-Fumarylpyruvate (rxn02728, EC 5.2.1.2, 5.2.1.4)
- H2O + Maleylpyruvate => Pyruvate + H+ + Maleate (rxn20920, EC 3.7.1.23)
- H2O + Maleylpyruvate => Pyruvate + H+ + Fumarate (rxn23629, EC 3.7.1.-)